Lipoprotein biosynthesis (diacylglyceryl transfer) in Brucella anthropi (strain ATCC 49188 / DSM 6882 / CCUG 24695 / JCM 21032 / LMG 3331 / NBRC 15819 / NCTC 12168 / Alc 37) (Ochrobactrum anthropi)

Class: Protein modification

Member: Phosphatidylglycerol--prolipoprotein diacylglyceryl transferase, gene lgt (Oant_1639), UniProt A6WZF1, EC 2.5.1.145
  L-cysteinyl-[prolipoprotein] + a 1,2-diacyl-sn-glycero-3-phospho-(1'-sn-glycerol) = an S-1,2-diacyl-sn-glyceryl-L-cysteinyl-[prolipoprotein] + sn-glycerol 1-phosphate + H(+) [RHEA:56712]
  Location: Cell inner membrane; Multi-pass membrane protein
  Function: Catalyzes the transfer of the diacylglyceryl group from phosphatidylglycerol to the sulfhydryl group of the N-terminal cysteine of a prolipoprotein, the first step in the formation of mature lipoproteins.
  Evidence for the pathway: by sequence model
